(2E,15Z,18Z,21Z,24Z)-triacontapentaenoyl-CoA (cpd40721) in ModelSEED biochemistry

formula C51H80N7O17P3S, charge -4; SMILES CCCCC/C=C\C/C=C\C/C=C\C/C=C\CCCCCCCCCCC/C=C/C(=O)SCCNC(=O)CCNC(=O)[C@H](O)C(C)(C)COP(=O)([O-])OP(=O)([O-])OC[C@H]1O[C@@H](n2cnc3c(N)ncnc32)[C@H](O)[C@@H]1OP(=O)([O-])[O-]; InChIKey PMUFZKASJXZMSD-BOTRCYAPSA-J

Synonyms: (2E,15Z,18Z,21Z,24Z)-triacontapentaenoyl-coenzyme A(4-); 2trans,15cis,18cis,21cis,24cis-triacontapentaenoyl-CoA(4-); 3'-phosphonatoadenosine 5'-{3-[(3R)-3-hydroxy-4-({3-[(2-{[(2E,15Z,18Z,21Z,24Z)-triaconta-2,15,18,21,24-pentaenoyl]sulfanyl}ethyl)amino]-3-oxopropyl}amino)-2,2-dimethyl-4-oxobutyl] diphosphate}

ChEBI 76431

Formed in:
- (3R)-hydroxy-(15Z,18Z,21Z,24Z)-triacontatetraenoyl-CoA <=> H2O + (2E,15Z,18Z,21Z,24Z)-triacontapentaenoyl-CoA (rxn50972)
Consumed in:
- NADPH + H+ + (2E,15Z,18Z,21Z,24Z)-triacontapentaenoyl-CoA => NADP + (15Z,18Z,21Z,24Z)-triacontatetraenoyl-CoA (rxn50973)